Organism: Homo sapiens
Source: PhosphoSitePlus kinase-substrate dataset
Notation: residue and position, then seven residues on each side, with modifiable residues in lower case

Substrates (3):
- GLI1 (GLI family zinc finger 1): S201 PLEGDMSsPNstGIQ (in vivo); S243 DCRWDGCsQEFDSQE (in vivo); T1074 QRGSsGHtPPPsGPP (in vivo); S1078 sGHtPPPsGPPNMAV (in vivo); S968 SGSYPTPsPCHENFV (in vivo); S204 GDMSsPNstGIQDPL (in vivo)
- MAP2K3 (mitogen-activated protein kinase kinase 3): S218 IsGyLVDsVAKtMDA in Pkinase (in vitro, mouse kinase)
- RCAN1 (regulator of calcineurin 1): S163 PDKQFLIsPPAsPPV in Calcipressin (in vivo); S167 FLIsPPAsPPVGWKQ in Calcipressin (in vivo)

Kinase: MAP3K3 (mitogen-activated protein kinase kinase kinase 3)
